C8x-C8y:*-O5x:C8x+N5y-C8x+N4y; N5y-N4y:*-*:C1a+C8x+C8x-C1a+C8x+C8y
KEGG reaction class RC01073 (atom-type changes at the reaction centre, the different atoms and the matched atoms)

[Substrate-product pairs]
1-Methylnicotinamide / N1-Methyl-2-pyridone-5-carboxamide

[Reactions]
1-Methylnicotinamide + Oxygen + H2O <=> N1-Methyl-2-pyridone-5-carboxamide + Hydrogen peroxide + H+ (R08408)

[Pathways]
Nicotinate and nicotinamide metabolism (rn00760)
Metabolic pathways (rn01100)

[Orthologs]
aldehyde oxidase [EC:1.2.3.1] (K00157)
